# dede

Organism: Homo sapiens

## Subunits
Interleukin-6 (IL6, UniProt P05231). Cytokine with a wide variety of biological functions. It is a potent inducer of the acute phase response. Plays an essential role in the final differentiation of B-cells into Ig- secreting cells Involved in lymphocyte and monocyte differentiation. It induces myeloma and plasmacytoma growth and induces nerve cells differentiation Acts on B-cells, T-cells, hepatocytes, hematopoeitic progenitor cells and cells of the CNS. Also acts as a myokine. It is discharged into the bloodstream after muscle contraction and acts to increase the breakdown of fats and to improve insulin resistance
Desmoglein-3 (DSG3, UniProt P32926), 2 copies. Component of intercellular desmosome junctions. Involved in the interaction of plaque proteins and intermediate filaments mediating cell-cell adhesion

## Reactions it takes part in
dede => trtr